GPCR-mediated activation of MAPKs is also regulated by the generation of intracellular messengers
Molecular mechanisms mediating the G protein-coupled receptor regulation of cell cycle progression. David C New, et al. J Mol Signal. 2007;2:2-2. PMC1808056, F3

GPCR-mediated activation of MAPKs is also regulated by the generation of intracellular messengers. GPCR activity leads to the activation of AC/cAMP and PLCβ/PKC second messenger pathways. cAMP directly, or via PKA, activates RAP-1/B-Raf/ERK pathways, and potentially inhibits Raf-1 activated ERK activity. The Gαq/PLCβ/PKC pathway promotes Ras/Raf-1/ERK activity, and it is likely that Gq- and Gi/o-coupled GPCRs can activate JNKs and p38. The result of the interplay between these pathways is either proliferative or antiproliferative, depending on the expression of GPCRs and signalling intermediates. Dashed indicators identify the probable involvement of multiple, unidentified intermediates.
